MIR3065 (Homo sapiens): relations recorded in Comparative Toxicogenomics Database

MIR3065 is affected by doxorubicin [PMID 26842497]; ochratoxin A [PMID 30559759]; paracetamol [PMID 29067470]; zearalenone [PMID 36828454].